Reaction catalysed:
- precorrin-2 + S-adenosyl-L-methionine = precorrin-3A + S-adenosyl-L-homocysteine + H(+)
Rhea reactions: precorrin-2 + S-adenosyl-L-methionine = precorrin-3A + S-adenosyl-L-homocysteine + H(+) (RHEA:16841)
Pathways recorded on its proteins:
- Cofactor biosynthesis; adenosylcobalamin biosynthesis; cob(II)yrinate a,c-diamide from precorrin-2 (aerobic route) (8)

Swiss-Prot proteins (5 in 5 organisms):
- Mycobacterium bovis (strain ATCC BAA-935 / AF2122/97): cobIJ (P66878)
- Mycobacterium tuberculosis (strain ATCC 25618 / H37Rv): cobIJ (P9WGB3)
- Mycobacterium tuberculosis (strain CDC 1551 / Oshkosh): cobIJ (P9WGB2)
- Pseudomonas aeruginosa (strain ATCC 15692 / DSM 22644 / CIP 104116 / JCM 14847 / LMG 12228 / 1C / PRS 101 / PAO1): cobI (Q9HZU3)
- Sinorhizobium sp: cobI (P21639)

This is EC 2.1.1.130, precorrin-2 C(20)-methyltransferase.
Other names: precorrin-2 C20-methyltransferase; S-adenosyl-L-methionine--precorrin-2 methyltransferase
Class: Transferases (EC 2.-.-.-) > Transferring one-carbon groups (EC 2.1.-.-) > Methyltransferases (EC 2.1.1.-)
Comments:
- This enzyme participates in the aerobic (late cobalt insertion) cobalamin biosynthesis pathway.
- See EC 2.1.1.151 for the equivalent enzyme that participates in the anaerobic cobalamin biosynthesis pathway.
